Reaction: L-homocysteine (MNXM123) + 5-Methyltetrahydropteroylpenta-L-glutamate (MNXM166567) = Tetrahydropteroylpenta-L-gamma-glutamate (MNXM169221) + L-methionine (MNXM738804)
Not balanced or not checked.
Compounds:
- L-homocysteine (MNXM123; chebi:58199), C4H9NO2S, charge 0, SMILES [NH3+][C@@H](CCS)C(=O)[O-]
- 5-Methyltetrahydropteroylpenta-L-glutamate (MNXM166567; sabiorkM:29058)
- Tetrahydropteroylpenta-L-gamma-glutamate (MNXM169221; sabiorkM:29057)
- L-methionine (MNXM738804; chebi:57844), C5H11NO2S, charge 0, SMILES CSCC[C@H]([NH3+])C(=O)[O-]

The same reaction in each source database:
- SABIO-RK: L-Homocysteine + 5-Methyltetrahydropteroylpenta-L-glutamate = L-Methionine + Tetrahydropteroylpenta-L-gamma-glutamate

Names: 5-methyltetrahydropteroyltriglutamate--homocysteine S-methyltransferase
EC numbers: 2.1.1.14 (5-methyltetrahydropteroyltriglutamate--homocysteine S-methyltransferase)
Source identifiers: SABIO-RK 13613
MetaNetX MNXR132173
